VAPA: pathway-derived functional interactions
Reactome functional interaction network. Organism: Homo sapiens.

- VAPA acts on [catalysis, same complex, shared input] BAG6, GET4, SGTA, UBL4A.
- VAPA acts on and is acted on by [catalysis, same complex, shared input] GET3.
- VAPA acts on and is acted on by [catalysis, shared input] ALDH3A2, CYB5A, EMD, HMOX1, OTOF, SEC61B, SEC61G, SERP1, STX1A, STX5, UBE2J2, VAMP2.
- VAPA is functionally linked, without direction, to [same complex, shared input] CAMLG, GET1.
- VAPA is functionally linked, without direction, to [same complex] PPM1L.
- VAPA is inhibited by (-) [inhibition, same complex, shared input] CERT1.